Impact on sirtuins-related aging signaling pathway gene expression leads to Increase, Myocardial and vascular structural remodeling
Key event relationship 3812, AOP-Wiki
Upstream event: Impact on sirtuins-related aging signaling pathway gene expression
Downstream event: Increase, Myocardial and vascular structural remodeling

Part of:
- Binding and activation of AhR lead to cardiovascular aging (AOP 645)